EC 1.8.2.5: thiosulfate reductase (cytochrome)

Class: Oxidoreductases (EC 1.-.-.-) > Acting on a sulfur group of donors (EC 1.8.-.-) > With a cytochrome as acceptor (EC 1.8.2.-)
Reaction catalysed:
- 2 Fe(III)-[cytochrome c3] + hydrogen sulfide + sulfite = 2 Fe(II)-[cytochrome c3] + thiosulfate
Rhea reactions: 2 Fe(III)-[cytochrome c3] + hydrogen sulfide + sulfite = 2 Fe(II)-[cytochrome c3] + thiosulfate (RHEA:51932)
Comments:
- The enzyme is found in sulfate-reducing bacteria.
- The source of the electrons is molecular hydrogen, via EC 1.12.2.1.
- The organisms utilize the sulfite that is produced for energy generation by EC 1.8.1.22.
